Targets of UBR1
Saccharomyces cerevisiae S288C, Saccharomyces Genome Database

Regulator gene: YGR184C, E3 ubiquitin-protein ligase UBR1

Repressed targets (1):
- MCD1 (YDL003W), kleisin alpha: Western blot, mitotic anaphase
